Fgf5 (MGI:MGI:95519)
GO-CAM causal activity model. Organism: Mus musculus.

Annotated activities:
- Fgf5 has fibroblast growth factor receptor binding [GO_REF:0000008]
- Fgf5 acts causally upstream of or within fibroblast growth factor receptor signaling pathway [GO_REF:0000008]
- Fgf5 acts causally upstream of or within signal transduction involved in regulation of gene expression [PMID 18462699]
- Fgf5 acts causally upstream of or within glial cell differentiation [PMID 12878680]
- Fgf5 acts causally upstream of or within positive regulation of cell population proliferation [GO_REF:0000008]